# csk1

Organism: Schizosaccharomyces pombe
Source: Gene Ontology annotations (PomBase)

Targets (3):
- cdc2 (SPBC11B10.09), cyclin-dependent protein kinase Cdk1/Cdc2: target of protein serine/threonine kinase activity, direct assay, during or as part of positive regulation of G2/M transition of mitotic cell cycle, PMID 10226032
- mcs6 (SPBC19F8.07), transcription factor TFIIH associated cyclin-dependent protein kinase Mcs6: target of protein serine/threonine kinase activity, direct assay, during or as part of positive regulation of transcription initiation by RNA polymerase II, PMID 10226032; target of protein serine/threonine kinase activity, direct assay, PMID 9857180
- cdk9 (SPBC32H8.10), P-TEFb-associated cyclin-dependent protein kinase Cdk9: target of protein serine/threonine kinase activity, direct assay, PMID 16428435

Regulator gene: SPAC1D4.06c, cyclin-dependent kinase-activating kinase Csk1
